Gusb mouse PMID:27692945
Organism: Mus musculus
Type: Gene Ontology causal activity model

Activities:
1. activity of Gusb [mutant phenotype: PMID 27692945]
   is causally upstream of or within ossification [mutant phenotype: PMID 27692945]
2. activity of Gusb [mutant phenotype: PMID 27692945]
   is causally upstream of or within step 3 (homeostasis of number of cells) [mutant phenotype: PMID 27692945]
3. homeostasis of number of cells
   occurs in: osteoclast [PMID 27692945]
4. activity of Gusb [mutant phenotype: PMID 27692945]
   is causally upstream of or within step 5 (gene expression) [mutant phenotype: PMID 27692945]
5. gene expression
   input: Tnfrsf11b [PMID 27692945]
6. activity of Gusb [mutant phenotype: PMID 27692945]
   is causally upstream of or within osteoclast differentiation [mutant phenotype: PMID 27692945]
7. beta-glucuronidase activity, enabled by Gusb [direct assay: PMID 27692945]
   occurs in: liver [PMID 27692945]
8. beta-glucuronidase activity, enabled by Gusb [direct assay: PMID 27692945]
   occurs in: spleen [PMID 27692945]

Gene products: Gusb, Tnfrsf11b